# 5-hydroxytryptamine
Type: metabolite

Targets:
- 5-HT1A receptor [HTR1A] (agonist, full agonist; pKi 9.1-9.7; human; PMID 1386736, 9760039, 10431754, 9550290, 9205951, 15628665)
- 5-HT1B receptor [HTR1B] (agonist, full agonist; pKd 7.5-8.4; human; PMID 1565658, 8863519)
- 5-HT1B receptor [HTR1B] (agonist, full agonist; pKi 7.4-9.0; human; PMID 10431754, 1565658, 9208142, 9776361, 11040052, 8957260)
- 5-HT1B receptor [Htr1b] (agonist, full agonist; pKi 8.1; mouse; PMID 1557407)
- 5-HT1D receptor [HTR1D] (agonist, full agonist; pKi 8.0-9.0; human; PMID 10431754, 1565658, 9208142, 9776361, 8957260, 8967979, 1652050)
- 5-ht1e receptor [HTR1E] (agonist, full agonist; pKi 8.0-8.2; human; PMID 1608964, 8380639, 14744596, 15110837)
- 5-HT1F receptor [HTR1F] (agonist, full agonist; pKd 8.0; human; PMID 8380639)
- 5-HT1F receptor [Htr1f] (agonist, full agonist; pIC50 7.2; rat; PMID 8384716)
- 5-HT1F receptor [HTR1F] (agonist, full agonist; pKi 7.7-8.0; human; PMID 15900510, 8380639, 9225282)
- 5-HT2A receptor [HTR2A] (agonist, full agonist; pKd 8.9; human; PMID 8534270)
- 5-HT2A receptor [HTR2A] (agonist, full agonist; pKi 6.0-8.4; human; PMID 15322733, 8534270, 12954071, 2233697, 8114677, 8663249)
- 5-HT2A receptor [Htr2a] (agonist, full agonist; pKi 6.0-6.5; rat; PMID 11040033, 11104741, 9655845)
- 5-HT2B receptor [HTR2B] (agonist, full agonist; pKi 7.9-8.4; human; PMID 15322733, 12954071, 11104741, 8078486, 15466450)
- 5-HT2B receptor [Htr2b] (agonist, full agonist; pKi 8.0; rat; PMID 8450835)
- 5-HT2C receptor [Htr2c] (agonist, full agonist; pKi 6.7-7.9; rat; PMID 11104741, 9282936)
- 5-HT2C receptor [HTR2C] (agonist, full agonist; pKi 6.8-8.6; human; PMID 15322733, 12954071, 10217294, 10611640, 14709324)
- 5-HT3A [HTR3A] (agonist; pKi 6.5-6.9; human; PMID 9463477, 11489465, 8818349, 11104834)
- 5-HT3A [HTR3A] (agonist; pEC50 5.5-6.4; human; PMID 9950429, 8848005, 7565620, 10521471, 9463477, 16081679, 10825381)
- 5-HT3AB [HTR3A|HTR3B] (agonist, selective; pEC50 4.8-5.8; human; PMID 9950429, 10521471, 16081679, 10825381)
- 5-HT3AB [HTR3A|HTR3B] (agonist; pKi 6.0; human; PMID 11489465)
- 5-HT4 receptor [HTR4] (agonist, full agonist; pKi 5.9-7.0; human; PMID 15466450, 9349523, 9603189, 9351641, 10646498, 11218067, 10683202, 11030734, 10821780, 15351779)
- 5-HT4 receptor [Htr4] (agonist, full agonist; pKi 7.2; mouse; PMID 8946946)
- 5-HT4 receptor [Htr4] (agonist, full agonist; pKi 6.7-8.2; rat; PMID 7796807, 8813606, 9225293)
- 5-HT4 receptor [Htr4] (agonist, full agonist; pKd 7.7; rat; PMID 8813606)
- 5-HT4 receptor [HTR4] (agonist, full agonist; pKd 8.4-8.8; human; PMID 10646498)
- 5-HT5A receptor [HTR5A] (agonist, full agonist; pKi 6.7-6.9; human; PMID 7988681, 11343685)
- 5-HT5A receptor [Htr5a] (agonist, full agonist; pKi 6.0-6.6; mouse; PMID 8450829, 11343685, 8549774)
- 5-HT5A receptor [Htr5a] (agonist, full agonist; pKi 6.6; rat; PMID 7682702)
- 5-HT6 receptor [Htr6] (agonist, full agonist; pKd 7.9; rat; PMID 9225298)
- 5-HT6 receptor [Htr6] (agonist, full agonist; pKi 6.6-7.9; rat; PMID 7680751, 9225298, 9798944, 9730917)
- 5-HT6 receptor [HTR6] (agonist, full agonist; pKi 6.8-7.5; human; PMID 8522988, 9730917, 9284367)
- 5-HT7 receptor [Htr7] (agonist, full agonist; pKi 8.3; mouse; PMID 8394987)
- 5-HT7 receptor [Htr7] (agonist, full agonist; pKi 8.7-9.2; rat; PMID 8394362, 8397408)
- 5-HT7 receptor [HTR7] (agonist, full agonist; pKi 8.1-9.6; human; PMID 12527336, 11414657, 9298538, 8226867, 9720804)
- D1 receptor [DRD1] (agonist, partial agonist; pKi 5.0; human; PMID 1826762)
- D5 receptor [DRD5] (agonist, full agonist; pKi 5.5; human; PMID 1826762)
- Proton-coupled Amino acid Transporter 1 [SLC36A1] (inhibitor, inhibition, non-selective; pKi 2.2; human; PMID 16126914)